treF
Escherichia coli K-12 MG1655, RegulonDB 14.5

Location: 3669592-3671241, forward strand
Promoter sequences: the transcription start is the capital letter

Genes in order:
1. treF (b3519): cytoplasmic trehalase

Transcription units:
- treF, from promoter treFp (sigma38), start -41 from treF, sequence aacgtgatccaccgcacgctttgtcgcccaccaggcggagcgaatgactacccttaaagaAaagccgataattagcgacga; activated by ppGpp. Weak evidence, PMID 21398637.
